Cibacron Blue F 3GA
Gallus gallus, Comparative Toxicogenomics Database, MeSH C012842

Cibacron Blue F 3GA results in decreased activity of protein:
- HPGDS (PMID 9657971)
